membrane protein GlpM (glpM, PA3585)

Organism: Pseudomonas aeruginosa PAO1
Location: Cytoplasmic Membrane
General function: transport

Gene Ontology
Component: membrane
Process: transport